pralidoxime
Caenorhabditis elegans, Comparative Toxicogenomics Database, MeSH C028797

Effects on cell and tissue processes:
- pralidoxime inhibits the reaction [ethylparaoxon results in decreased pharyngeal pumping], in Pharynx (PMID 33176172)
